TLR2 (toll-like receptor 2)
Signalling relations curated in SPIKE. Organism: Homo sapiens.

- Member of: TLR1:TLR2 (complex); TLR2:TLR6 (complex)
- Upstream: NFkB activates (+) TLR2 by transcription regulation [Musikacharoen T 2001, PMID 11254708]
- Downstream: TLR2 activates (+) TICAM2 by physical interaction [Fan 2010, PMID 20072711]
- Interacts with: EGFR (IP) [PMID 17126326]; MYD88 (Y2H) [PMID 17126326, 17145710]; TOLLIP (IP) [PMID 16713569]; HSP90B1 (IP) [PMID 16189514]; CD14 (IP) [PMID 16189514]